A drug group

Class
  Gastrointestinal agent
  DG01975  Agents for peptic ulcer
  DG02008  Gastric mucosal protectant

This drug group is Irsogladine.
KEGG drug group DG01871

Members
  D08087  Irsogladine (INN)
  D01658  Irsogladine maleate (JP18)  <JP>

Comment
  ATC code: A02BX16
